Enzyme: Transferred to 5.4.2.8
EC 2.7.5.7
Class: Transferases > Transferring phosphorus-containing groups > Phosphotransferases with regeneration of donors, apparently catalysing intramolecular transfers (deleted sub-subclass)

[Comment]
  Transferred entry: phosphomannomutase. Now EC 5.4.2.8, phosphomannomutase

[History]
  EC 2.7.5.7 created 1981, deleted 1984
